Reaction: H2O + 2-Ketocyclohexane-1-carboxyl-CoA <-> 6-Carboxyhexanoyl-CoA (SABIO-RK)